Kinetic measurements of one enzymatic reaction
Rhodococcus rhodochrous: haloalkane dehalogenase (EC 3.8.1.5), dhaA (P0A3G2). Source: Steady-state and pre-steady-state kinetic analysis of halopropane conversion by a rhodococcus haloalkane dehalogenase (PMID 12834356).
  forward direction; recombinant; pH 9.4, 30 °C; kcat 2.3 s^-1, kcat/Km(1,2-Dibromopropane) 2300 M^-1 s^-1, Km(1,2-Dibromopropane) 0.001 M

Reaction: H2O + 1,2-Dibromopropane <-> Br- + 2-Bromopropanol (SABIO-RK)
MetaNetX Reaction: MNXR133318